Dual incision in TC-NER

Organism: Homo sapiens
Source: Reactome R-HSA-6782135

Parent pathway: Transcription-Coupled Nucleotide Excision Repair (TC-NER)

In transcription-coupled nucleotide excision repair (TC-NER), similar to global genome nucleotide excision repair (GG-NER), the oligonucleotide that contains the lesion is excised from the open bubble structure via dual incision of the affected DNA strand. 5' incision by the ERCC1:ERCC4 (ERCC1:XPF) endonuclease precedes 3' incision by ERCC5 (XPG) endonuclease. In order for the TC-NER pre-incision complex to assemble and the endonucleases to incise the damaged DNA strand, the RNA polymerase II (RNA Pol II) complex has to backtrack - reverse translocate from the damage site. Although the mechanistic details of this process are largely unknown in mammals, it may involve ERCC6/ERCC8-mediated chromatin remodelling/ubiquitination events, the DNA helicase activity of the TFIIH complex and TCEA1 (TFIIS)-stimulated cleavage of the 3' protruding end of nascent mRNA by RNA Pol II (Donahue et al. 1994, Lee et al. 2002, Sarker et al. 2005, Vermeulen and Fousteri 2013, Hanawalt and Spivak 2008, Staresincic et al. 2009, Epshtein et al. 2014).
Evidence (PubMed): 8078911, 23906714, 16246722, 19023283, 11904382, 24402227, 19279666

Steps in order:

(1) ERCC2-facilitated RNA Pol II backtracking in TC-NER
The DNA helicase XPD (ERCC2), which is part of the TFIIH complex, unwinds the distorted DNA duplex around the lesion to form an open bubble structure that exposes the damaged site. The 5'->3 directed helicase activity of ERCC2 (Kuper et al. 2012) together with the ATPase activity of the 3'->5' directed DNA helicase ERCC3 contribute to dsDNA unwinding during nucleotide excision repair (NER) (Coin et al. 2007). In transcription-coupled NER (TC-NER), the ATPase activity of TFIIH complex, related to its helicase activity, is in addition necessary for the incision of the damaged DNA strand. While the endonuclease ERCC5 (XPG) can bind stalled RNA polymerase II (RNA Pol II) at a transcription bubble, it cannot perform incision in the absence of the TFIIH ATPase activity (Sarker et al. 2005). The helicase activity of the TFIIH complex may allow backtracking of the RNA Pol II, similar to the UvrD helicase involved in TC-NER in E.coli. Pulling RNA Pol II backwards from the DNA damage site would resolve steric hindrance of the RNA Pol II complex with the TC-NER endonucleases (Epshtein et al. 2014). RNA Pol II backtracking is accompanied by a partial digestion of the nascent 3' protruding mRNA via the 3'->5' directed exonuclease activity of RNA Pol II, which is stimulated by TCEA1 (TFIIS) (Donahue et al. 1994). Partial transcript digestion and RNA Pol II backtracking move the transcription bubble away from the open bubble that contains the DNA damage site (reviewed by Hanawalt and Spivak 2008).
ATP + TC-NER pre-incision complex -> ADP + TC-NER pre-incision complex:Partially open bubble damaged DNA template:trimmed nascent mRNA + Pi
Compartment: nucleoplasm
Enzyme or catalyst: TC-NER pre-incision complex, 5'-3' DNA helicase activity (active unit: ERCC2) (EC 5.6.2.3)
Where:
  TC-NER pre-incision complex = complex of Ubiquitinated,hyperphosphorylated RNA Pol II:Damaged DNA template:nascent mRNA hybrid:TFIIH:ERCC6:ERCC8:DDB1:CUL4:RBX1, UVSSA:USP7, XAB2 complex, TCEA1, XPA
  Ubiquitinated,hyperphosphorylated RNA Pol II:Damaged DNA template:nascent mRNA hybrid:TFIIH:ERCC6:ERCC8:DDB1:CUL4:RBX1 = complex of CSA:DDB1:CUL4:RBX1, Ubiquitinated,hyperphosphorylated RNA Pol II:Damaged DNA template:nascent mRNA hybrid:TFIIH:ERCC6
  CSA:DDB1:CUL4:RBX1 = complex of ERCC8, CUL4, DDB1, RBX1
  CUL4 = any of CUL4A, CUL4B
  Ubiquitinated,hyperphosphorylated RNA Pol II:Damaged DNA template:nascent mRNA hybrid:TFIIH:ERCC6 = complex of Ub,p-POLR2:damaged DNA template:nascent mRNA hybrid:TFIIH, ERCC6
  Ub,p-POLR2:damaged DNA template:nascent mRNA hybrid:TFIIH = complex of damaged DNA substrate:nascent mRNA hybrid, TFIIH, Ub,p-POLR2
  TFIIH = complex of GTF2H2, GTF2H5, ERCC2, ERCC3, GTF2H4, CAK, GTF2H1, GTF2H3
  CAK = complex of CDK7, MNAT1, CCNH
  Ub,p-POLR2 = complex of POLR2J, POLR2G, POLR2H, POLR2E, POLR2L, POLR2B, POLR2K, Ub,p-S2,S5(CTD)-POLR2A, Ubiquitin, POLR2I, POLR2D, POLR2F, POLR2C
  Ub,p-S2,S5(CTD)-POLR2A: with O-phospho-L-serine at 1843, O-phospho-L-serine at 1847, ubiquitinylated lysine, O-phospho-L-serine at 1850, O-phospho-L-serine at 1857, O-phospho-L-serine at 1861, O-phospho-L-serine at 1864, O-phospho-L-serine at 1868, O-phospho-L-serine at 1871, O-phospho-L-serine at 1875, O-phospho-L-serine at 1878, O-phospho-L-serine at 1882, O-phospho-L-serine at 1889, O-phospho-L-serine at 1892, O-phospho-L-serine at 1896, O-phospho-L-serine at 1899, O-phospho-L-serine at 1906, O-phospho-L-serine at 1910, O-phospho-L-serine at 1913, O-phospho-L-serine at 1917, O-phospho-L-serine at 1920, O-phospho-L-serine at 1924, O-phospho-L-serine at 1927, O-phospho-L-serine at 1931, O-phospho-L-serine at 1934
  Ubiquitin = any of RPS27A(1-76), UBA52(1-76), UBB(1-76), UBB(77-152), UBB(153-228), UBC(1-76), UBC(77-152), UBC(153-228), UBC(229-304), UBC(305-380), UBC(381-456), UBC(457-532), UBC(533-608), UBC(609-684)
  UVSSA:USP7 = complex of USP7, UVSSA
  XAB2 complex = complex of ISY1, AQR, PPIE, PRPF19, ZNF830, XAB2
  TC-NER pre-incision complex:Partially open bubble damaged DNA template:trimmed nascent mRNA = complex of Ubiquitinated,hyperphosphorylated RNA Pol II:Partially open bubble damaged DNA template:nascent mRNA hybrid:TFIIH:ERCC6:ERCC8:DDB1:CUL4:RBX1, UVSSA:USP7, XAB2 complex, TCEA1, XPA
  Ubiquitinated,hyperphosphorylated RNA Pol II:Partially open bubble damaged DNA template:nascent mRNA hybrid:TFIIH:ERCC6:ERCC8:DDB1:CUL4:RBX1 = complex of CSA:DDB1:CUL4:RBX1, Ubiquitinated,hyperphosphorylated RNA Pol II:Partially open bubble damaged DNA template:nascent mRNA hybrid:TFIIH:ERCC6
  Ubiquitinated,hyperphosphorylated RNA Pol II:Partially open bubble damaged DNA template:nascent mRNA hybrid:TFIIH:ERCC6 = complex of Ub,p-POLR2:Partially open bubble damaged DNA template:nascent mRNA hybrid:TFIIH, ERCC6
  Ub,p-POLR2:Partially open bubble damaged DNA template:nascent mRNA hybrid:TFIIH = complex of TFIIH, Ub,p-POLR2, Partially open bubble damaged DNA template:trimmed nascent mRNA
Evidence (PubMed): 8078911, 16246722, 22081108, 24402227, 17466626
Follows, from another pathway: UVSSA:USP7 deubiquitinates ERCC6 (in Formation of TC-NER Pre-Incision Complex)
Leads to: step 2, step 7

(2) ERCC5 and RPA bind TC-NER site
It has been suggested that, similar to the UvrD helicase involved in TC-NER in E.coli, the DNA helicase activity of TFIIH complex may facilitate damage-stalled RNA polymerase II (RNA Pol II) backtracking (Epshtein et al. 2014). RNA Pol II backtracking, together with the cleavage of the 3' protruding end of nascent mRNA, might promote the movement of the transcription bubble away from the transcription-coupled nucleotide excision repair (TC-NER) site, while an open bubble is created (Sarker et al. 2005, Hanawalt and Spivak 2008). Once the open bubble is generated, the RPA heterotrimer composed of RPA1, RPA2 and RPA3 coats the undamaged single strand DNA (ssDNA) (de Laat et al. 1998), thereby protecting it from endonucleases. The interaction of RPA with XPA facilitates RPA recruitment to the nucleotide excision repair (NER) site (He et al. 1995, Ikegami et al. 1998). A DNA endonuclease ERCC5 (XPG) is recruited to the TC-NER site through its interaction with the stalled RNA Pol II (Sarker et al. 2005), the TFIIH complex (Dunand-Sauthier et al. 2005, Zotter et al. 2006, Ito et al. 2007) and the RPA heterotrimer (de Laat et al. 1998).
ERCC5 + TC-NER pre-incision complex:Open bubble damaged DNA template:trimmed nascent mRNA + RPA heterotrimer -> TC-NER pre-incision complex:Open bubble damaged DNA template:RPA:ERCC5:trimmed nascent mRNA
Compartment: nucleoplasm
Where:
  TC-NER pre-incision complex:Open bubble damaged DNA template:trimmed nascent mRNA = complex of UVSSA:USP7, XAB2 complex, TCEA1, Ubiquitinated,hyperphosphorylated RNA Pol II:Open bubble damaged DNA template:nascent mRNA hybrid:TFIIH:ERCC6:ERCC8:DDB1:CUL4:RBX1, XPA
  Ubiquitinated,hyperphosphorylated RNA Pol II:Open bubble damaged DNA template:nascent mRNA hybrid:TFIIH:ERCC6:ERCC8:DDB1:CUL4:RBX1 = complex of CSA:DDB1:CUL4:RBX1, Ubiquitinated,hyperphosphorylated RNA Pol II:Open bubble damaged DNA template:nascent mRNA hybrid:TFIIH:ERCC6
  Ubiquitinated,hyperphosphorylated RNA Pol II:Open bubble damaged DNA template:nascent mRNA hybrid:TFIIH:ERCC6 = complex of Ub,p-POLR2:Open bubble damaged DNA template:nascent mRNA hybrid:TFIIH, ERCC6
  Ub,p-POLR2:Open bubble damaged DNA template:nascent mRNA hybrid:TFIIH = complex of TFIIH, Open bubble damaged DNA template:trimmed nascent mRNA, Ub,p-POLR2
  RPA heterotrimer = complex of RPA2, RPA1, RPA3
  TC-NER pre-incision complex:Open bubble damaged DNA template:RPA:ERCC5:trimmed nascent mRNA = complex of ERCC5, TC-NER pre-incision complex:Open bubble damaged DNA template:trimmed nascent mRNA, RPA heterotrimer
Evidence (PubMed): 9716411, 16246722, 17466625, 7700386, 24402227, 9699634, 15590680, 17000769
Leads to: step 3

(3) Binding of ERCC1:ERCC4 (ERCC1:XPF) to pre-incision complex in TC-NER
ERCC1:ERCC4 (ERCC1:XPF) DNA endonuclease complex binds to the pre-incision complex at the transcription-coupled nucleotide excision repair (TC-NER) site to form the incision complex. Binding of ERCC5 (XPG) to the NER site precedes the recruitment of ERCC1:ERCC4 (Riedl et al. 2003). ERCC1 directly interacts with the XPA, and this interaction is necessary for the loading of ERCC1:ERCC4 to the open bubble structure in damaged dsDNA and the progression of TC-NER (Tsodikov et al. 2007, Orelli et al. 2010).
TC-NER pre-incision complex:Open bubble damaged DNA template:RPA:ERCC5:trimmed nascent mRNA + ERCC1:ERCC4 -> TC-NER incision complex
Compartment: nucleoplasm
Where:
  ERCC1:ERCC4 = complex of ERCC4, ERCC1
  TC-NER incision complex = complex of TC-NER pre-incision complex:Open bubble damaged DNA template:RPA:ERCC5:trimmed nascent mRNA, ERCC1:ERCC4
Evidence (PubMed): 17948053, 14517266, 19940136
Leads to: step 4

(4) 5' incision of damaged DNA strand by ERCC1:ERCC4 in TC-NER
In transcription-coupled nucleotide excision repair (TC-NER), just like in global genome nucleotide excision repair (GG-NER), the cleavage of the damaged strand of DNA 5' to the site of damage occurs at the junction of single-stranded DNA and double-stranded DNA that is formed when the DNA duplex is unwound. The 5' incision is carried out by ERCC1:XPF (ERCC1:ERCC4) complex and precedes the 3' incision by ERCC5 (XPG) (Staresincic et al. 2009).
TC-NER incision complex -> TC-NER incision complex:5'-incised damaged DNA:trimmed nascent mRNA
Compartment: nucleoplasm
Enzyme or catalyst: TC-NER incision complex, DNA endonuclease activity (active unit: ERCC1:ERCC4)
Where:
  TC-NER incision complex:5'-incised damaged DNA:trimmed nascent mRNA = complex of ERCC5, CSA:DDB1:CUL4:RBX1, TFIIH, UVSSA:USP7, RPA heterotrimer, 5'-incised damaged DNA:trimmed nascent mRNA, XAB2 complex, TCEA1, ERCC1:ERCC4, XPA, Ub,p-POLR2, ERCC6
Evidence (PubMed): 19279666
Leads to: step 5

(5) DNA polymerases delta, epsilon or kappa bind the TC-NER site
The DNA repair synthesis complex, consisting of PCNA, RFC, RPA and polymerase delta (POLD) or epsilon (POLE) complexes, or polymerase kappa (POLK), is formed at the transcription coupled nucleotide excision repair (TC-NER) site, as well as the global genome nucleotide excision repair (GG-NER) site, following the incision of the damaged DNA strand 5' to the lesion by the ERCC1:ERCC4 (ERCC1:XPF) complex. 3' incision by XPG (ERCC5) is not required for the loading of the DNA polymerases and may not be required for the initiation of NER-mediated DNA synthesis (Staresincic et al. 2009). XPG and RPA promote the assembly of the DNA synthesis complex at the NER site (Mocquet et al. 2008).
PCNA homotrimer,MonoUb:K164-PCNA homotrimer + POLD,POLE,POLK + RFC Heteropentamer + TC-NER incision complex:5'-incised damaged DNA:trimmed nascent mRNA -> TC-NER incision complex: 5'-incised damaged DNA:trimmed nascent mRNA:(PCNA:POLD,POLE), (MonoUb:K164-PCNA:POLK):RPA:RFC
Compartment: nucleoplasm
Where:
  PCNA homotrimer,MonoUb:K164-PCNA homotrimer = any of PCNA homotrimer, MonoUb:K164-PCNA homotrimer
  PCNA homotrimer = complex of 3 PCNA
  MonoUb:K164-PCNA homotrimer = complex of 2 PCNA, MonoUb:K164-PCNA
  MonoUb:K164-PCNA = complex of MonoUb-K164-PCNA, Ubiquitin
  MonoUb-K164-PCNA: with ubiquitinylated lysine at 164
  POLD,POLE,POLK = any of POLD,POLE, POLK
  POLD,POLE = any of DNA Polymerase delta tetramer, DNA polymerase epsilon
  DNA Polymerase delta tetramer = complex of POLD2, POLD4, POLD3, POLD1
  DNA polymerase epsilon = complex of POLE2, POLE4, POLE, POLE3
  RFC Heteropentamer = complex of RFC3, RFC1, RFC5, RFC2, RFC4
  TC-NER incision complex: 5'-incised damaged DNA:trimmed nascent mRNA:(PCNA:POLD,POLE), (MonoUb:K164-PCNA:POLK):RPA:RFC = complex of ERCC5, (PCNA:POLD,POLE), (MonoUb:K164-PCNA:POLK):RPA:RFC, CSA:DDB1:CUL4:RBX1, TFIIH, UVSSA:USP7, 5'-incised damaged DNA:trimmed nascent mRNA, XAB2 complex, TCEA1, ERCC1:ERCC4, Ub,p-POLR2, XPA, ERCC6
  (PCNA:POLD,POLE), (MonoUb:K164-PCNA:POLK):RPA:RFC = complex of RPA heterotrimer, RFC Heteropentamer, (PCNA:POLD,POLE),(MonoUb:K164-PCNA:POLK)
  (PCNA:POLD,POLE),(MonoUb:K164-PCNA:POLK) = any of PCNA:POLD,POLE, MonoUb:K164-PCNA homotrimer:POLK
  PCNA:POLD,POLE = complex of PCNA homotrimer, POLD,POLE
  MonoUb:K164-PCNA homotrimer:POLK = complex of MonoUb:K164-PCNA homotrimer, POLK
Evidence (PubMed): 18079701, 19279666
Leads to: step 6

(6) 3' incision by ERCC5 (XPG) in TC-NER
In transcription-coupled nucleotide excision repair (TC-NER), as well as in global genome nucleotide excision repair (GG-NER), the cleavage of the damaged DNA strand 3' to the site of damage is carried out by a DNA endonuclease XPG (ERCC5). While the NER-mediated DNA synthesis may be initiated prior to the 3' incision (Staresincic et al. 2009), the components of the incision complex probably dissociate from the NER site shortly after the DNA synthesis complex assembly and 3' incision (Overmeer et al. 2011). The exception is the RPA heterotrimer, which is a constituent of the NER post-incision complex, and also coats the undamaged DNA strand, thereby protecting it from endonucleolytic cleavage. RNA polymerase II-associated factors also remain bound to the TC-NER site.
TC-NER incision complex: 5'-incised damaged DNA:trimmed nascent mRNA:(PCNA:POLD,POLE), (MonoUb:K164-PCNA:POLK):RPA:RFC -> ERCC5 + TC-NER post-incision complex:incised DNA without lesion:trimmed nascent mRNA:PCNA:(PCNA:POLD,POLE),(MonoUb:K164-PCNA:POLK):RPA:RFC + ERCC1:ERCC4 + XPA
Compartment: nucleoplasm
Enzyme or catalyst: TC-NER incision complex: 5'-incised damaged DNA:trimmed nascent mRNA:(PCNA:POLD,POLE), (MonoUb:K164-PCNA:POLK):RPA:RFC, DNA endonuclease activity (active unit: ERCC5)
Where:
  TC-NER post-incision complex:incised DNA without lesion:trimmed nascent mRNA:PCNA:(PCNA:POLD,POLE),(MonoUb:K164-PCNA:POLK):RPA:RFC = complex of (PCNA:POLD,POLE), (MonoUb:K164-PCNA:POLK):RPA:RFC, CSA:DDB1:CUL4:RBX1, TFIIH, UVSSA:USP7, XAB2 complex, TCEA1, incised DNA without lesion:trimmed nascent mRNA, Ub,p-POLR2, ERCC6
Evidence (PubMed): 19279666, 21282463
Leads on, in another pathway, to: Repair DNA synthesis of ~27-30 bases long patch by POLD, POLE or POLK in TC-NER (in Gap-filling DNA repair synthesis and ligation in TC-NER)

(7) ERCC3-facilitated RNA Pol II backtracking in TC-NER
The DNA helicase XPB (ERCC3), which is part of the TFIIH complex, unwinds the distorted DNA duplex around the lesion to form an open bubble structure that exposes the damaged site. ERCC3 is a 3'->5' directed DNA helicase whose ATPase activity, together with the 5'->3 directed helicase activity of ERCC2 (Kuper et al. 2012), contributes to dsDNA unwinding during nucleotide excision repair (NER) (Coin et al. 2007). In transcription-coupled NER (TC-NER), the ATPase activity of TFIIH complex, related to its helicase activity, is in addition necessary for the incision of the damaged DNA strand. While the endonuclease ERCC5 (XPG) can bind stalled RNA polymerase II (RNA Pol II) at a transcription bubble, it cannot perform incision in the absence of the TFIIH ATPase activity (Sarker et al. 2005). The helicase activity of the TFIIH complex may allow backtracking of the RNA Pol II, similar to the UvrD helicase involved in TC-NER in E.coli. Pulling RNA Pol II backwards from the DNA damage site would resolve steric hindrance of the RNA Pol II complex with the TC-NER endonucleases (Epshtein et al. 2014). RNA Pol II backtracking is accompanied by a partial digestion of the nascent 3' protruding mRNA via the 3'->5' directed exonuclease activity of RNA Pol II, which is stimulated by TCEA1 (TFIIS) (Donahue et al. 1994). Partial transcript digestion and RNA Pol II backtracking move the transcription bubble away from the open bubble that contains the DNA damage site (reviewed by Hanawalt and Spivak 2008).
TC-NER pre-incision complex:Partially open bubble damaged DNA template:trimmed nascent mRNA + ATP -> ADP + TC-NER pre-incision complex:Open bubble damaged DNA template:trimmed nascent mRNA + Pi
Compartment: nucleoplasm
Enzyme or catalyst: TC-NER pre-incision complex:Partially open bubble damaged DNA template:trimmed nascent mRNA, 3'-5' DNA helicase activity (active unit: ERCC3) (EC 5.6.2.4)
Evidence (PubMed): 8078911, 16246722, 22081108, 24402227, 17466626

Participating genes (63): AQR, CCNH, CDK7, CUL4A, CUL4B, DDB1, ERCC1, ERCC2, ERCC3, ERCC4, ERCC5, ERCC6, ERCC8, GTF2H1, GTF2H2, GTF2H3, GTF2H4, GTF2H5, ISY1, MNAT1, PCNA, POLD1, POLD2, POLD3, POLD4, POLE, POLE2, POLE3, POLE4, POLK, POLR2A, POLR2B, POLR2C, POLR2D, POLR2E, POLR2F, POLR2G, POLR2H, POLR2I, POLR2J, POLR2K, POLR2L, PPIE, PRPF19, RBX1, RFC1, RFC2, RFC3, RFC4, RFC5, RPA1, RPA2, RPA3, RPS27A, TCEA1, UBA52, UBB, UBC, USP7, UVSSA, XAB2, XPA, ZNF830